MNXR106050: Resistance-Nodulation-Cell Division (RND)

Reaction: hydrogencarbonate [side 1] + cholate [side 2] + S-glutathionyl-ethacrynic-acid [side 1] = hydrogencarbonate [side 2] + cholate [side 1] + S-glutathionyl-ethacrynic-acid [side 2]
Mass and charge balanced. Transport between compartments.
Compounds:
- hydrogencarbonate (MNXM1094693; chebi:17544), CHO3, charge -1, SMILES [H]OC(=O)[O-]
- cholate (MNXM1371683; chebi:29747), C24H39O5, charge -1, SMILES C[C@H](CCC(=O)[O-])[C@H]1CC[C@H]2[C@@H]3[C@H](O)C[C@@H]4C[C@H](O)CC[C@]4(C)[C@H]3C[C@H](O)[C@]12C
- S-glutathionyl-ethacrynic-acid (MNXM162248; biggM:HC02201), C23H27Cl2N3O9S, charge 0, SMILES C=C(CC)C(=O)C1=C(Cl)C(Cl)=C(OCC(=O)SC[C@H](NC(=O)CC[C@H](N)C(=O)O)C(=O)NCC(=O)O)C=C1
EC numbers: 2.A.60.1.14

The same reaction in each source database:
- BiGG r2153 (Resistance-Nodulation-Cell Division (RND)): Bicarbonate [extracellular] + Cholate c [cytosol] + S-glutathionyl-ethacrynic-acid [extracellular] = Bicarbonate [cytosol] + Cholate c [extracellular] + S-glutathionyl-ethacrynic-acid [cytosol]
